Automatic matches of the figure's words to Homo sapiens gene names (unchecked): LRR1, CDH2, SRGAP1, CTNNB1, CDC42, RHOA

Caption: Structures of Slit/Robo, and the Slit-Robo signaling pathway. (A) The Robo receptor contains five immunoglobulin-like domains (Ig), three fibronectin type III domains (FN3), and four conserved cytoplasmic domains (CC). Slit is a secreted glycoprotein and a major ligand of the Robo receptor. Slit contains four domains consisting of leucine-rich repeats (LRR), several EGF-like sequences, a laminin-G domain (LamG), and a C-terminal cysteine-rich domain (CRD). The LRR2 domain of Slit interacts with the Ig1 and Ig2 domains of Robo, and the SH3 domain of srGAPs and Abl kinase interacts with the CC3 domain of Robo. (B) The extracellular interaction between Slit and Robo increases the binding of srGAP with Robo, resulting in the activation of srGAP. Activated srGAP induces GTP hydrolysis of Cdc42, and therefore inactivates Cdc42. Inactivated Cdc42 is unable to stimulate actin polymerization via the downstream effector of Cdc42 (N-WASP). This in turn leads to actin depolymerization and repulsion of the axon. (C) Binding of Slit to Robo results in the interaction between Abelson (Abl) and Cable, which leads to tyrosine phosphorylation of β-catenin by Abl. This phosphorylation reduces the affinity between β-catenin and N-cadherin, and attenuates N-cadherin-mediated adhesion.
Paper: Beyond Axon Guidance: Roles of Slit-Robo Signaling in Neocortical Formation. Yuko Gonda, et al. Front Cell Dev Biol. 2020;8:607415. PMC7785817, F2
Pathway figure: Structures of Slit/Robo, and the Slit-Robo signaling pathway
